3',4'-Dihydrorhodovibrin (cpd14618) in ModelSEED biochemistry

formula C41H62O2, charge 0, mass 586.0; SMILES COC(C)(C)CCC/C(C)=C/C=C/C(C)=C/C=C/C(C)=C/C=C/C=C(C)/C=C/C=C(C)/C=C/C=C(\C)CCCC(C)(C)O; InChIKey HZZSQEYTDMZTNV-LPPVHDQUSA-N

KEGG C15887

Formed in:
- H2O + 3,4-Dihydroanhydrorhodovibrin <=> 3',4'-Dihydrorhodovibrin (rxn07359, EC 4.2.1.131)
Consumed in:
- S-Adenosyl-L-methionine + 3',4'-Dihydrorhodovibrin <=> S-Adenosyl-homocysteine + H+ + 3,4,3',4'-Tetrahydrospirilloxanthin (rxn07360, EC 2.1.1.210)